A KEGG ortholog group

Functional classification
  KEGG Orthology (KO) > Not Included in Pathway or Brite > Unclassified: metabolism > Enzymes with EC numbers
  Enzymes > 6. Ligases > 6.4  Forming carbon-carbon bonds > 6.4.1  Ligases that form carbon-carbon bonds (only sub-subclass identified to date) > 6.4.1.7  2-oxoglutarate carboxylase

The ortholog described above: 2-oxoglutarate carboxylase large subunit
KEGG ortholog K20140
Symbol: cfiA
EC: 6.4.1.7

Cross-references
  COG: COG0511 COG5016
  GO: 0034029

References
  Aoshima M and Igarashi Y. A novel oxalosuccinate-forming enzyme involved in the reductive carboxylation of 2-oxoglutarate in Hydrogenobacter thermophilus TK-6. Mol Microbiol 62:748-59 (2006) doi:10.1111/j.1365-2958.2006.05399.x
